MNXR113381: peptidyl-glutamate 4-carboxylase (menaquinone-epoxidizing)

Reaction: CO2 + O2 + Menaquinol + Gla protein precursor = Gla protein + 2,3-epoxymenaquinone + H2O
Mass and charge balanced.
EC numbers: 4.1.1.90 (peptidyl-glutamate 4-carboxylase)

The same reaction in each source database:
- KEGG R09991 (peptidyl-glutamate 4-carboxylase (menaquinone-epoxidizing)): 2,3-Epoxymenaquinone + Gla protein + H2O <=> Menaquinol + Gla protein precursor + CO2 + Oxygen
